Regulon: IscR regulon
Species: Vibrio parahaemolyticus RIMD 2210633
Database: RegPrecise 3
Biological process: Iron-sulfur cluster biogenesis
Effector: Iron-sulfur cluster redox state
Regulator family: Rrf2
Regulator locus tag: VP0595
Regulog: IscR - Vibrionales
Regulator type: Transcription factor
Regulation mode: activator (repressor)
Size: 10 genes in 3 operons
Method: comparative genomics reconstruction; positions are relative to the first gene's start codon

Regulated operons:
Operon nfuA
  Site: GTAACCTACAAAATTACTCAGGTAT at -30 (score 4.8)
  nfuA (VP0146): NfuA Fe-S protein maturation
Operon iscR-iscS-iscU-iscA-hscB-hscA-fdx-yfhJ
  Sites: ATACCTGAGTAATTTAGTCAAATAA at -93 (score 6.5); ATACTTGACCATTTTACTCGGGTAT at -68 (score 6.7)
  iscR (VP0595): Iron-sulfur cluster regulator IscR
  iscS (VP0596): Cysteine desulfurase (EC 2.8.1.7), IscS subfamily
  iscU (VP0597): Iron-sulfur cluster assembly scaffold protein IscU
  iscA (VP0598): Iron binding protein IscA for iron-sulfur cluster assembly
  hscB (VP0599): Chaperone protein HscB
  hscA (VP0600): Chaperone protein HscA
  fdx (VP0601): ferredoxin, 2Fe-2S type, ISC system
  yfhJ (VP0602): putative Fe-S cluster assembly protein
Operon erpA
  Site: ATACTTGAACGAGTTTGTCAGGTAT at -103 (score 6.7)
  erpA (VP2474): ErpA, essential respiratory protein A / probable iron binding protein from the HesB_IscA_SufA family
